A KEGG ortholog group

## Functional classification
- KEGG Orthology (KO) > Brite Hierarchies > Protein families: signaling and cellular processes > Transporters
- Transporters > Solute carrier family (SLC) > SLC16: Monocarboxylate transporter
- Transporters > Major facilitator superfamily (MFS) > Organic acid transporters > Monocarboxylate transporter (MCT) family

Name of this ortholog: MFS transporter, MCT family, solute carrier family 16 (monocarboxylic acid transporters), member 14
KEGG ortholog K08190
Symbol: SLC16A14

## Genes in model organisms
- Homo sapiens (human): SLC16A14
- Mus musculus (house mouse): Slc16a14
- Rattus norvegicus (rat): Slc16a14

## Cross-references
- TC: 2.A.1.13

## References
- Halestrap AP. The SLC16 gene family - structure, role and regulation in health and disease. Mol Aspects Med 34:337-49 (2013) doi:10.1016/j.mam.2012.05.003
